cilium motility enabled by dnah10 (D.rerio)
GO-CAM causal activity model. Organism: Danio rerio.
Gene products: dnah10

Activities:
1. activity of dnah10 [PMID 34915022]
   is causally upstream of or within cilium movement [PMID 34915022]
Other statements:
- cilium movement
- dnah10
- molecular_function